MNXR152664: 3-oxoacyl-[acyl-carrier-protein] reductase (n-C16:0)

Reaction: NADP(+) (MNXM5) + R-3-hydroxypalmitoyl-[acyl-carrier protein] (MNXM733096) = 3-Oxohexadecanoyl-[acyl-carrier protein] (MNXM728600) + NADPH (MNXM738702)
Not balanced or not checked.
Compounds:
- NADP(+) (MNXM5; chebi:58349), C21H25N7O17P3, charge -3, SMILES NC(=O)C1=CC=C[N+]([C@@H]2O[C@H](COP(=O)([O-])OP(=O)([O-])OC[C@H]3O[C@@H](N4C=NC5=C4N=CN=C5N)[C@H](OP(=O)([O-])[O-])[C@@H]3O)[C@@H](O)[C@H]2O)=C1
- R-3-hydroxypalmitoyl-[acyl-carrier protein] (MNXM733096; biggM:3hpalmACP), C27H51N2O9PS*, charge -1, SMILES [*]OP(=O)([O-])OCC(C)(C)C(O)C(=O)NCCC(=O)NCCSC(=O)CC(O)CCCCCCCCCCCCC
- 3-Oxohexadecanoyl-[acyl-carrier protein] (MNXM728600; biggM:3opalmACP), C27H49N2O9PS*, charge -1, SMILES [*]OP(=O)([O-])OCC(C)(C)C(O)C(=O)NCCC(=O)NCCSC(=O)CC(=O)CCCCCCCCCCCCC
- NADPH (MNXM738702; chebi:57783), C21H26N7O17P3, charge -4, SMILES NC(=O)C1=CN([C@@H]2O[C@H](COP(=O)([O-])OP(=O)([O-])OC[C@H]3O[C@@H](N4C=NC5=C4N=CN=C5N)[C@H](OP(=O)([O-])[O-])[C@@H]3O)[C@@H](O)[C@H]2O)C=CC1
EC numbers: 1.1.1.100 (3-oxoacyl-[acyl-carrier-protein] reductase); 2.3.1.-; 2.3.1.85 (fatty-acid synthase system); 2.3.1.86 (fatty-acyl-CoA synthase system)

The same reaction in each source database:
- BiGG 3OAR160 (3-oxoacyl-[acyl-carrier-protein] reductase (n-C16:0)): R-3-hydroxypalmitoyl-[acyl-carrier protein] + Nicotinamide adenine dinucleotide phosphate = 3-Oxohexadecanoyl-[acyl-carrier protein] + H+ + Nicotinamide adenine dinucleotide phosphate - reduced
- BiGG 3OAR160_1 (3-oxoacyl-[acyl-carrier-protein] reductase (n-C16:0)): R-3-hydroxypalmitoyl-[acyl-carrier protein] + Nicotinamide adenine dinucleotide phosphate = 3-Oxohexadecanoyl-[acyl-carrier protein] + H+ + Nicotinamide adenine dinucleotide phosphate - reduced
- BiGG 3OAR160_m (3-oxoacyl-[acyl-carrier-protein] reductase (C16:0 forming)(mitochondrial)): Nicotinamide adenine dinucleotide phosphate + R-3-hydroxypalmitoyl-[acyl-carrier protein] = H+ + Nicotinamide adenine dinucleotide phosphate - reduced + 3-Oxohexadecanoyl-[acyl-carrier protein]
